GDP-L-fucose biosynthesis I (from GDP-D-mannose) (MetaCyc pathway)

4 reactions in ModelSEED biochemistry, ordered through shared intermediates.

1. GDP-mannose => H2O + GDP-4-dehydro-D-rhamnose
  GDP-mannose 4,6-hydro-lyase (GDP-4-dehydro-6-deoxy-D-mannose-forming), rxn00642; EC 4.2.1.47
2. GDP-4-dehydro-D-rhamnose <=> GDP-4-keto-6-L-deoxygalactose
  R07059, rxn04865; EC 1.1.1.271, 5.-.-.-; dG'0 0.0 +/- 0.0 kcal/mol (eQuilibrator)
3. NADPH + H+ + GDP-4-keto-6-L-deoxygalactose <=> NADP + GUANOSINE_DIPHOSPHATE_FUCOSE
  FCLREDUCT-RXN.c, rxn19696; EC 1.-.-.-
4. NADP + GDP-beta-L-fucose <=> NADPH + H+ + GDP-4-keto-6-L-deoxygalactose
  unnamed reaction, rxn42866

Classes: GDP-sugar Biosynthesis; Sugar Nucleotide Biosynthesis; Sugar Biosynthesis; Carbohydrate Biosynthesis

Contained in: colanic acid building blocks biosynthesis; superpathway of GDP-mannose-derived O-antigen building blocks biosynthesis